EC 5.5.1.28: (-)-kolavenyl diphosphate synthase

Reaction catalysed:
- (2E,6E,10E)-geranylgeranyl diphosphate = (-)-kolavenyl diphosphate
Other names: clerodienyl diphosphate synthase; CLPP
Comments:
- Isolated from the hallucinogenic plant Salvia divinorum (seer's sage) and the medicinal plant Tripterygium wilfordii (thunder god vine).
Class: Isomerases (EC 5.-.-.-) > Intramolecular lyases (EC 5.5.-.-) > Intramolecular lyases (EC 5.5.1.-)
Rhea reactions: (2E,6E,10E)-geranylgeranyl diphosphate = (-)-kolavenyl diphosphate (RHEA:54684)
Cofactors recorded on its proteins: Mg(2+) (4)

Swiss-Prot proteins (4 in 2 organisms):
- Salvia divinorum (Maria pastora) (Diviner's sage): KPS (A0A1S5RW73)
- Tripterygium wilfordii (Thunder God vine): TPS10 (A0A1C7AAN2), TPS14 (A0A0M5L832), TPS28 (A0A0M4M0T9)
